NADH dehydrogenase (ubiquinone) 1 alpha subcomplex subunit 3
KEGG ortholog K03947
Symbol: NDUFA3

Pathways:
* Oxidative phosphorylation (map00190)
* Metabolic pathways (map01100)
* Thermogenesis (map04714)
* Retrograde endocannabinoid signaling (map04723)
* Non-alcoholic fatty liver disease (map04932)
* Alzheimer disease (map05010)
* Parkinson disease (map05012)
* Amyotrophic lateral sclerosis (map05014)
* Huntington disease (map05016)
* Prion disease (map05020)
* Pathways of neurodegeneration - multiple diseases (map05022)
* Chemical carcinogenesis - reactive oxygen species (map05208)
* Diabetic cardiomyopathy (map05415)

Modules:
* NADH dehydrogenase (ubiquinone) 1 alpha subcomplex (M00146)

Genes in model organisms:
* Homo sapiens (human): NDUFA3
* Mus musculus (house mouse): Ndufa3
* Rattus norvegicus (rat): Ndufa3-ps3, Ndufa3
* Danio rerio (zebrafish): ndufa3

Cross-references:
* TC: 3.D.1.6

References:
* Loeffen JL et al. cDNA of eight nuclear encoded subunits of NADH:ubiquinone oxidoreductase: human complex I cDNA characterization completed. Biochem Biophys Res Commun 253:415-22 (1998) PMID:9878551
